RHEA:64164: 2-methyl-L-serine = L-alanine + formaldehyde

Left side:
- 2-methyl-L-serine [2-methyl-L-serine zwitterion]: CHEBI:149759; formula C4H9NO3, charge 0; SMILES C[C@]([NH3+])(CO)C(=O)[O-]
Right side:
- L-alanine [L-alanine zwitterion]: CHEBI:57972; formula C3H7NO2, charge 0; SMILES C[C@H]([NH3+])C(=O)[O-]
- formaldehyde: CHEBI:16842; formula CH2O, charge 0; SMILES C=O
Reaction SMILES (left to right): C[C@]([NH3+])(CO)C(=O)[O-]>>[H]C([H])=O.C[C@H]([NH3+])C(=O)[O-]
Status: approved, chemically balanced.

Enzymes curated in Swiss-Prot (4 proteins, 2 organisms):
- Ralstonia sp: msald, Alpha-methylserine aldolase (B2DEV5; experimental; PMID:18952881)
- Variovorax paradoxus: msald, Alpha-methylserine aldolase (B2DEV9; experimental; PMID:18838814); msald, Alpha-methylserine aldolase (B2DEW0; experimental; PMID:18838814); msald, Alpha-methylserine aldolase (B2DEW1; experimental; PMID:18838814)

Literature: PMID:18838814
